EC 3.4.24.81: ADAM10 endopeptidase (BRENDA) (part 3 of 4)

Jorissen, E.; Prox, J.; Bernreuther, C.; Weber, S.; Schwanbeck, R.; Serneels, L.; Snellinx, A.; Craessaerts, K.; Thathiah, A.; Tesseur, I.; Bartsch, U.; Weskamp, G.; Blobel, C.P.; Glatzel, M.; De Strooper, B.; Saftig, P. The disintegrin/metalloproteinase ADAM10 is essential for the establishment of the brain cortex (2010), J. Neurosci., 30, 4833-4844.
Organisms: Mus musculus
Natural substrates and products: amyloid precursor protein + H2O -> ? (ADAM10 plays a central role in the developing brain by controlling mainly Notch-dependent pathways but likely also by reducing surface shedding of other neuronal membrane proteins including amyloid precursor protein); beta-amyloid precursor protein + H2O -> ?; Notch1 + H2O -> ? (ADAM10 plays a central role in the developing brain by controlling mainly Notch-dependent pathways but likely also by reducing surface shedding of other neuronal membrane proteins including amyloid precursor protein)
Substrates and products: amyloid precursor protein + H2O -> ?; Notch1 + H2O -> ?
Inhibitors (-): GI254023X
Function: malfunction (Adam10-/- mice die at embryonic day 9.5, due to major defects in development of somites and vasculogenesis. Generation of Adam10 conditional knock-out (cKO) mice using a Nestin-Cre promotor, limiting ADAM10 inactivation to neural progenitor cells (NPCs) and NPC-derived neurons and glial cells. The cKO mice die perinatally with a disrupted neocortex and a severely reduced ganglionic eminence, due to precocious neuronal differentiation resulting in an early depletion of progenitor cells. Premature neuronal differentiation is associated with aberrant neuronal migration and a disorganized laminar architecture in the neocortex. Neurospheres derived from Adam10 cKO mice have a disrupted sphere organization and segregated more neurons at the expense of astrocytes. Notch-1 processing is affected, leading to downregulation of several Notch-regulated genes in Adam10); malfunction (ADAM10 deletion causes reduced Notch signaling in vivo. Adam10-deficient mice die at embryonic day 9.5, due to major defects in development of somites and vasculogenesis. Adam10 conditional knock-out mice die perinatally with a disrupted neocortex and a severely reduced ganglionic eminence, due to precocious neuronal differentiation resulting in an early depletion of progenitor cells); physiological function (ADAM10 plays a central role in the developing brain by controlling mainly Notch-dependent pathways but likely also by reducing surface shedding of other neuronal membrane proteins including amyloid precursor protein); physiological function (ADAM10 represents the most important amyloid precursor protein alpha-secretase in brain. ADAM10 plays a central role in the developing brain by controlling mainly Notch-dependent pathways but likely also by reducing surface shedding of other neuronal membrane proteins including amyloid precursor protein)
Source tissue: brain
Names used: ADAM10; ADAM10 (alpha-secretase)

Le Gall, S.M.; Bobe, P.; Reiss, K.; Horiuchi, K.; Niu, X.D.; Lundell, D.; Gibb, D.R.; Conrad, D.; Saftig, P.; Blobel, C.P. ADAMs 10 and 17 represent differentially regulated components of a general shedding machinery for membrane proteins such as transforming growth factor alpha, L-selectin, and tumor necrosis factor alpha (2009), Mol. Biol. Cell, 20, 1785-1794.
Organisms: Mus musculus
Natural substrates and products: L-selectin + H2O -> ? (ADAMs 10 and 17 represent differentially regulated components of a general shedding machinery for membrane proteins such as transforming growth factor alpha, L-selectin, and tumor necrosis factor alpha); transforming growth factor alpha + H2O -> ? (ADAMs 10 and 17 represent differentially regulated components of a general shedding machinery for membrane proteins such as transforming growth factor alpha, L-selectin, and tumor necrosis factor alpha); tumor necrosis factor alpha + H2O -> ? (ADAMs 10 and 17 represent differentially regulated components of a general shedding machinery for membrane proteins such as transforming growth factor alpha, L-selectin, and tumor necrosis factor alpha)
Substrates and products: L-selectin + H2O -> ?; transforming growth factor alpha + H2O -> ?; tumor necrosis factor alpha + H2O -> ?
Function: physiological function (ADAMs 10 and 17 represent differentially regulated components of a general shedding machinery for membrane proteins such as transforming growth factor alpha, L-selectin, and tumor necrosis factor alpha)
Source tissue: embryonic fibroblast

Bozkulak, E.C.; Weinmaster, G. Selective use of ADAM10 and ADAM17 in activation of Notch1 signaling (2009), Mol. Cell. Biol., 29, 5679-5695.
Organisms: Mus musculus
Natural substrates and products: Notch1 + H2O -> ? (although Notch1 is a substrate for both ADAM10 and ADAM17, the particular ADAM required for receptor activation is context dependent. Specifically, ADAM10 is absolutely required for Notch1 signaling induced by ligands. Noth proteases participated in signaling intrinsic to Notch1 mutations associated with leukemia)
Substrates and products: Notch1 + H2O -> ?
Function: physiological function (although Notch1 is a substrate for both ADAM10 and ADAM17, the particular ADAM required for receptor activation is context dependent. Specifically, ADAM10 is absolutely required for Notch1 signaling induced by ligands. Noth proteases participated in signaling intrinsic to Notch1 mutations associated with leukemia)
Source tissue: embryonic fibroblast

Endres, K.; Mitteregger, G.; Kojro, E.; Kretzschmar, H.; Fahrenholz, F. Influence of ADAM10 on prion protein processing and scrapie infectiosity in vivo (2009), Neurobiol. Dis., 36, 233-241.
Organisms: Mus musculus
Function: physiological function (ADAM10 has no direct influence on PrPc proteolytic processing in vivo. Overexpression of active ADAM10 in transgenic mice leads to a reduced amount of PrP mRNA)

Janes, P.W.; Wimmer-Kleikamp, S.H.; Frangakis, A.S.; Treble, K.; Griesshaber, B.; Sabet, O.; Grabenbauer, M.; Ting, A.Y.; Saftig, P.; Bastiaens, P.I.; Lackmann, M. Cytoplasmic relaxation of active Eph controls ephrin shedding by ADAM10 (2009), PLoS Biol., 7, e1000215.
Organisms: Mus musculus
Substrates and products: ADAM10 cleaves ephrin from its membrane tether on the opposite cell (through its so-called sheddase activity), thereby separating the cell-cell connection and allowing the signalling complex to internalise. Ephrin-A5 shedding by ADAM10 is controlled by steric hindrance exerted by the membrane-proximal EphA3 kinase domain, which prevents the functional interaction with ADAM10 that is needed for efficient substrate (ephrin) cleavage to occur
Function: physiological function (ADAM10 cleaves ephrin from its membrane tether on the opposite cell (through its so-called sheddase activity), thereby separating the cell-cell connection and allowing the signalling complex to internalise. Ephrin-A5 shedding by ADAM10 is controlled by steric hindrance exerted by the membrane-proximal EphA3 kinase domain, which prevents the functional interaction with ADAM10 that is needed for efficient substrate (ephrin) cleavage to occur)
Source tissue: embryonic fibroblast

Jacobsen, K.T.; Adlerz, L.; Multhaup, G.; Iverfeldt, K. Insulin-like growth factor-1 (IGF-1)-induced processing of amyloid-beta precursor protein (APP) and APP-like protein 2 is mediated by different metalloproteinases (2010), J. Biol. Chem., 285, 10223-10231.
Organisms: Homo sapiens
Natural substrates and products: beta-amyloid precursor protein + H2O -> sAPP-alpha fragment of beta-amyloid precursor protein + C-terminal fragment of beta-amyloid precursor protein
Inhibitors (-): GI254023X
Function: physiological function (ADAM10 activity is required for insulin-like growth factor-1-induced secretion of soluble amyloid-beta precurso protein)
Source tissue: SH-SY5Y cell
Names used: ADAM10 (alpha-secretase)

Endres, K.; Fahrenholz, F. Regulation of alpha-secretase ADAM10 expression and activity (2011), Exp. Brain Res., 2011, 1-10.
Organisms: Homo sapiens
Function: physiological function (ADAM10 is the major alpha-secretase in vivo)
Expression: down-regulated (ADAM10 mRNA is lowered in moderate to severe Alzheimers disease); up-regulated (amount and activity of ADAM10 is increased by application of low doses of statins)
Localisation: vesicle (exosomal)
Source tissue: HEK-293 cell; Hep-G2 cell; neuron
Post-translational modification: glycoprotein (ADAm10 possesses four potential N-glycosylation sites)
Variants: S441A (the mutant displays higher susceptibility to proteolysis)
Application: medicine (upregulation of ADAM10 is a therapeutic target in Alzheimers disease)
Names used: a disintegrin and metalloproteinase 10; ADAM10

Kim, J.; Lilliehook, C.; Dudak, A.; Prox, J.; Saftig, P.; Federoff, H.J.; Lim, S.T. Activity-dependent alpha-cleavage of nectin-1 is mediated by a disintegrin and metalloprotease 10 (ADAM10) (2010), J. Biol. Chem., 285, 22919-22926.
Organisms: Mus musculus
Substrates and products: nectin 1 + H2O -> ? (ADAM10 is the major secretase responsible for nectin-1 ectodomain cleavage in neurons and the brain)
Function: metabolism (ADAM10 as a major alpha-secretase in the ectodomain shedding of nectin-1)
Source tissue: brain; MEF cell; neuron
Names used: a disintegrin and metalloprotease 10; ADAM10

Garbers, C.; Jaenner, N.; Chalaris, A.; Moss, M.L.; Floss, D.M.; Meyer, D.; Koch-Nolte, F.; Rose-John, S.; Scheller, J. Species specificity of ADAM10 and ADAM17 proteins in interleukin-6 (IL-6) trans-signaling and novel role of ADAM10 in inducible IL-6 receptor shedding (2011), J. Biol. Chem., 286, 14804-14811.
Organisms: Mus musculus
Substrates and products: interleukin-6 receptor + H2O -> ? (apoptosis-induced shedding of interleukin-6 receptor is mediated by ADAM10)
Inhibitors (-): GI254023X (ADAM10-specific inhibitor); GW280264X (ADAM10- and ADAM17-selective inhibitor)
Source tissue: MEF cell
Names used: ADAM10

Bouillot, S.; Tillet, E.; Carmona, G.; Prandini, M.H.; Gauchez, A.S.; Hoffmann, P.; Alfaidy, N.; Cand, F.; Huber, P. Protocadherin-12 cleavage is a regulated process mediated by ADAM10 protein: evidence of shedding up-regulation in pre-eclampsia (2011), J. Biol. Chem., 286, 15195-15204.
Organisms: Homo sapiens
Substrates and products: protocadherin + H2O -> ? (ADAM10 cleaves the extracellular domain of protocadherin)
Inhibitors (-): GI254023X (specifically inhibits ADAM10); GW280264X (blocks both ADAM10 and ADAM17)
Names used: a disintegrin and metalloprotease 10; ADAM10

Gibb, D.R.; El Shikh, M.; Kang, D.J.; Rowe, W.J.; El Sayed, R.; Cichy, J.; Yagita, H.; Tew, J.G.; Dempsey, P.J.; Crawford, H.C.; Conrad, D.H. ADAM10 is essential for Notch2-dependent marginal zone B cell development and CD23 cleavage in vivo (2010), J. Exp. Med., 207, 623-635.
Organisms: Mus musculus
Natural substrates and products: CD23 + H2O -> ?
Function: malfunction (deletion of ADAM10 prevents development of the entire marginal zone B cell lineage); physiological function (ADAM10 is essential for Notch2-dependent marginal zone B cell development and CD23 cleavage in vivo. ADAM10 initiates Notch2 signaling)
Names used: a disintegrin and metalloproteinase 10; ADAM10

Chaimowitz, N.S.; Martin, R.K.; Cichy, J.; Gibb, D.R.; Patil, P.; Kang, D.J.; Farnsworth, J.; Butcher, E.C.; McCright, B.; Conrad, D.H. A disintegrin and metalloproteinase 10 regulates antibody production and maintenance of lymphoid architecture (2011), J. Immunol., 187, 5114-5122.
Organisms: Mus musculus
Substrates and products: beta-amyloid precursor protein + H2O -> sAPP-alpha fragment of beta-amyloid precursor protein + C-terminal fragment of beta-amyloid precursor protein; Notch1 + H2O -> ?
Metals and ions: Zn2+ (dependent on)
Function: malfunction (B-cell specific ADAM10 deficient mice have severely diminished primary and secondary responses after T-dependent immunization, display impaired germinal center formation, have fewer follicular T helper cells, decreased follicular dendritic cell networks, and altered chemokine expression in draining lymph nodes); physiological function (ADAM10 is essential for the maintenance of lymphoid structure after antigen challenge)
Expression: up-regulated (ADAM10 levels are significantly enhanced on germinal center B cells)
Source tissue: B-lymphocyte; germinal center; Peyer's patch
Names used: a disintegrin and metalloproteinase 10; ADAM10

Blume, K.E.; Soeroes, S.; Keppeler, H.; Stevanovic, S.; Kretschmer, D.; Rautenberg, M.; Wesselborg, S.; Lauber, K. Cleavage of annexin A1 by ADAM10 during secondary necrosis generates a monocytic find-me signal (2012), J. Immunol., 188, 135-145.
Organisms: Homo sapiens
Natural substrates and products: annexin A1 + H2O -> ? (ADAM10 cleaves within the N-terminal domain after Phe7, cleavage occurs on the outer cell surface during secondary but not primary necrosis)
Inhibitors (-): GI254023X (ADAM10 specific inhibitor); GW 280264X (ADAM10/17 inhibitor)
Function: physiological function (annexin A1 proteolytic processing by ADAM10 into a chemotactic peptide represents a final events during apoptosis, which after the transition to secondary necrosis contributes to the recruitment of monocytes and the prevention of inflammation)
Source tissue: HL-60 cell; HUT-78 cell; JURKAT cell; MOLT-4 cell; THP-1 cell; U-937 cell
Names used: ADAM10

Malinverno, M.; Carta, M.; Epis, R.; Marcello, E.; Verpelli, C.; Cattabeni, F.; Sala, C.; Mulle, C.; Di Luca, M.; Gardoni, F. Synaptic localization and activity of ADAM10 regulate excitatory synapses through N-cadherin cleavage (2010), J. Neurosci., 30, 16343-16355.
Organisms: Mus musculus
Substrates and products: N-cadherin + H2O -> ? (ADAM10/SAP97 interaction is required for ADAM10-mediated cleavage of synaptic N-cadherin)
Inhibitors (-): Tissue inhibitor of metalloproteinase-1
Function: physiological function (ADAM10 localization and activity at synapse regulate excitatory synapses through N-cadherin cleavage, influence spine morphology, subunit composition and function of synaptic AMPA receptors)
Localisation: synapse
Source tissue: hippocampus; neuron
Names used: a disintegrin and metalloproteinase 10; ADAM10

Solanas, G.; Cortina, C.; Sevillano, M.; Batlle, E. Cleavage of E-cadherin by ADAM10 mediates epithelial cell sorting downstream of EphB signalling (2011), Nat. Cell Biol., 13, 1100-1107.
Organisms: Canis lupus familiaris
Natural substrates and products: E-cadherin + H2O -> ?
Function: malfunction (inhibition of ADAM10 activity in the intestine of mice results in a lack of compartmentalization of Paneth cells within the crypt stem cell niche); physiological function (ADAM10 activity acts continuously at sites of EphB-ephrin-B interaction to prevent the formation of E-cadherin-mediated cell adhesion. ADAM10 metalloproteinase activity is required for EphB/ephrin-B-mediated cell sorting and E-cadherin remodelling)
Source tissue: MDCK cell
Names used: ADAM10

Hogl, S.; Kuhn, P.H.; Colombo, A.; Lichtenthaler, S.F. Determination of the proteolytic cleavage sites of the amyloid precursor-like protein 2 by the proteases ADAM10, BACE1 and gamma-secretase (2011), PLoS ONE, 6, e21337.
Organisms: Homo sapiens
Substrates and products: amyloid precursor-like protein 2 + H2O -> soluble amyloid precursor-like protein 2 ectodomain + amyloid precursor-like protein 2 C-terminal fragments (ADAM10 cleaves after Arg670)
Inhibitors (-): TAPI-1
Source tissue: HEK-293 cell; SH-SY5Y cell
Names used: ADAM10

Nagara, Y.; Hagiyama, M.; Hatano, N.; Futai, E.; Suo, S.; Takaoka, Y.; Murakami, Y.; Ito, A.; Ishiura, S. Tumor suppressor cell adhesion molecule 1 (CADM1) is cleaved by a disintegrin and metalloprotease 10 (ADAM10) and subsequently cleaved by gamma-secretase complex (2012), Biochem. Biophys. Res. Commun., 417, 462-467.
Organisms: Homo sapiens
Protein: ADAM10 (O14672)
Substrates and products: cell adhesion molecule CADM1 + H2O -> ? (type I transmembrane glycoprotein, endopeptidase ADAM10 mediates endogenous CADM1 shedding. The membrane-bound fragment generated by shedding is further cleaved by gammaetase and generates CADM1-intracellular domain)
Source tissue: HEK-293 cell

Pabois, A.; Devalliere, J.; Quillard, T.; Coulon, F.; Gerard, N.; Laboisse, C.; Toquet, C.; Charreau, B. The disintegrin and metalloproteinase ADAM10 mediates a canonical Notch-dependent regulation of IL-6 through Dll4 in human endothelial cells (2014), Biochem. Pharmacol., 91, 510-521.
Organisms: Homo sapiens
Protein: ADAM10 (O14672)
Function: physiological function (endopeptidase ADAM10 selectively regulates Notch receptors and ligands in en dothelial cells and promotes Dll4 expression. ADAM10 mediates a canonical Notch dependent release of interleukin IL-6, dependent of gamma-secretase activity. The production of IL-6 through ADAM10/Notch signaling in endothelial cells requires the involvement of the phosphoinositol 3-kinase pathway)
Source tissue: endothelial cell (ADAM10 specifically localizes in the CD31+ endothelial cells in normal human cardiac tissues and in cultured primary arterial endothelial cells); JURKAT cell

Urriola-Munoz, P.; Lizama, C.; Lagos-Cabre, R.; Reyes, J.; Moreno, R. Differential expression and localization of ADAM10 and ADAM17 during rat spermatogenesis suggest a role in germ cell differentiation (2014), Biol. Res., 47, 31.
Organisms: Rattus norvegicus
Protein: Adam10 (Q10743)
Source tissue: germ cell (both ADAM10 and ADAM17, EC 3.4.24.86, are present during all stages of spermatogenesis); Sertoli cell (both ADAM10 and ADAM17, EC 3.4.24.86, are present during all stages of spermatogenesis); testis (both ADAM10 and ADAM17, EC 3.4.24.86, are present during all stages of spermatogenesis. Protein level and cell surface localization strongly dropp in Dark segments as compared with the rest of the segments)

Tsai, Y.; Vandussen, K.; Sawey, E.; Wade, A.; Kasper, C.; Rakshit, S.; Bhatt, R.; Stoeck, A.; Maillard, I.; Crawford, H.; Samuelson, L.; Dempsey, P. ADAM10 regulates notch function in intestinal stem cells of mice (2014), Gastroenterology, 147, 822-834.e13.
Organisms: Mus musculus
Function: physiological function (loss of ADAM10 from developing and adult intestine causes lethality associated with altered intestinal morphology, reduced progenitor cell proliferation, and increased secretory cell differentiation. ADAM10 deletion leads to the replacement of intestinal cell progenitors with post-mitotic, secretory cell lineages: intermediate-like and enteroendocrine cells. ADAM10 controls these cell fate decisions by regulating Notch signaling. ADAM10 is required for survival of Lgr5+ crypt-based columnar cells)
Source tissue: intestine (intestinal stem cell)

Guo, Q.; Wang, Y.; Tripathi, P.; Manda, K.; Mukherjee, M.; Chaklader, M.; Austin, P.; Surendran, K.; Chen, F. Adam10 mediates the choice between principal cells and intercalated cells in the kidney (2015), J. Am. Soc. Nephrol., 26, 149-159.
Organisms: Mus musculus
Function: physiological function (Adam10 deficiency in ureteric bud derivatives leads to a decrease in urinary concentrating ability, polyuria, and hydronephrosis. Adam10 deficiency leads to a reduction in the percentage of aquaporin 2+ principal cells in the collecting ducts that is accompanied by a proportional increase in the percentage of intercalated cells. Foxi1, a transcription factor important for the differentiation of intercalated cells, is upregulated in the Adam10 mutants)
Source tissue: kidney

Breshears, L.M.; Schlievert, P.M.; Peterson, M.L. A disintegrin and metalloproteinase 17 (ADAM17) and epidermal growth factor receptor (EGFR) signaling drive the epithelial response to Staphylococcus aureus toxic shock syndrome toxin-1 (TSST-1) (2012), J. Biol. Chem., 287, 32578-32587.
Organisms: Homo sapiens
Protein: ADAM10 (O14672)
Substrates and products: syndecan-1 + H2O -> ? (both ADAM10 and ADAM17 contribute to SDC1 shedding)
Source tissue: HVEC cell (both ADAM10 and ADAM17 contribute to SDC1 shedding and IL-8 production by HVECs in response to staphylococcal superantigen toxic shock syndrome toxin TSST-1)

Minond, D.; Cudic, M.; Bionda, N.; Giulianotti, M.; Maida, L.; Houghten, R.; Fields, G. Discovery of novel inhibitors of a disintegrin and metalloprotease 17 (ADAM17) using glycosylated and non-glycosylated substrates (2012), J. Biol. Chem., 287, 36473-36487.
Organisms: Homo sapiens
Protein: ADAM10 (O14672)
Substrates and products: Glu(EDANS)-Pro-Leu-Ala-Gln-Ala-Val-Arg-Ser-Ser(glycosyl)-Ser-Lys(DABCYL) + H2O -> Glu(EDANS)-Pro-Leu-Ala-Gln-Ala + Val-Arg-Ser-Ser(glycosyl)-Ser-Lys(DABCYL); Glu(EDANS)-Pro-Leu-Ala-Gln-Ala-Val-Arg-Ser-Ser-Ser-Lys(DABCYL) + H2O -> Glu(EDANS)-Pro-Leu-Ala-Gln-Ala + Val-Arg-Ser-Ser-Ser-Lys(DABCYL); interleukin-6 receptor subunit alpha + H2O -> ? (product: cleavage occurs between residues LPVQ357-DSSV. Substrate shows N-linked glycosylation 7 residues apart from scissile bond); probetacellulin + H2O -> ? (product: cleavage occurs between residues CVVA31-DGNS. Substrate shows N-linked glycosylation 3 residues apart from scissile bond); proheparin-binding EGF-like growth factor + H2O -> ? (product: cleavage occurs between residues RKVR62-DLQE. Substrate shows O-linked glycosylation 13 residues apart from scissile bond); protransforming growth factor alpha + H2O -> ? (product: cleavage occurs between residues AAA39-VVSH. Substrate shows N-linked glycosylation 14 residues apart from scissile bond)
KM: 0.0085 mM for Glu(EDANS)-Pro-Leu-Ala-Gln-Ala-Val-Arg-Ser-Ser(glycosyl)-Ser-Lys(DABCYL) (pH 7.5, 22°C); 0.012 mM for Glu(EDANS)-Pro-Leu-Ala-Gln-Ala-Val-Arg-Ser-Ser-Ser-Lys(DABCYL) (pH 7.5, 22°C)
kcat: 0.06 s-1 for Glu(EDANS)-Pro-Leu-Ala-Gln-Ala-Val-Arg-Ser-Ser(glycosyl)-Ser-Lys(DABCYL) (pH 7.5, 22°C); 0.28 s-1 for Glu(EDANS)-Pro-Leu-Ala-Gln-Ala-Val-Arg-Ser-Ser-Ser-Lys(DABCYL) (pH 7.5, 22°C)
kcat/KM: 8 mM-1 s-1 for Glu(EDANS)-Pro-Leu-Ala-Gln-Ala-Val-Arg-Ser-Ser(glycosyl)-Ser-Lys(DABCYL) (pH 7.5, 22°C); 25 mM-1 s-1 for Glu(EDANS)-Pro-Leu-Ala-Gln-Ala-Val-Arg-Ser-Ser-Ser-Lys(DABCYL) (pH 7.5, 22°C)
Source tissue: commercial preparation

Herzog, C.; Haun, R.S.; Ludwig, A.; Shah, S.V.; Kaushal, G.P. ADAM10 is the major sheddase responsible for the release of membrane-associated meprin A (2014), J. Biol. Chem., 289, 13308-13322.
Organisms: Mus musculus
Protein: Adam10 (O35598)
Substrates and products: meprin A + H2O -> ? (product: during ischemia-reperfusion-induced acute kidney injury, meprin A is shed from proximal tubule membranes. ADAM10 inhibition is sufficient to block shedding, small interfering RNA to ADAM10 inhibits shedding); meprin beta + H2O -> ? (product: during ischemia-reperfusion-induced acute kidney injury, meprin beta is shed from proximal tubule membranes. ADAM10 inhibition is sufficient to block shedding, small interfering RNA to ADAM10 inhibits shedding)
Function: physiological function (ADAM10 is the major ADAM metalloproteinase responsible for the constitutive and stimulated shedding of meprin beta and meprin A)
Source tissue: kidney

Powers, M.; Kim, H.; Wang, Y.; Wardenburg, J. ADAM10 mediates vascular injury induced by Staphylococcus aureus alpha-hemolysin (2012), J. Infect. Dis., 206, 352-356.
Organisms: Mus musculus
Protein: Adam10 (O35598)
Inhibitors (-): GI254023X
Function: physiological function (Staphylococcus aureus alpha-hemolysin, a pore-forming cytotoxin, is required for full virulence in a murine sepsis model. The alpha-hemolysin binding to its receptor A-disintegrin and metalloprotease ADAM10 upregulates the receptor's metalloprotease activity on endothelial cells, causing vascular endothelial-cadherin cleavage and concomitant loss of endothelial barrier function)
Application: medicine (Staphylococcus aureus alpha-hemolysin, a pore-forming cytotoxin, is required for full virulence in a murine sepsis model. The alpha-hemolysin binding to its receptor A-disintegrin and metalloprotease ADAM10 upregulates the receptors metalloprotease activity on endothelial cells, causing vascular endothelial-cadherin cleavage and concomitant loss of endothelial barrier function)

Hofmann, S.; V๖gtle, T.; Bender, M.; Rose-John, S.; Nieswandt, B. The SLAM family member CD84 is regulated by ADAM10 and calpain in platelets (2012), J. Thromb. Haemost., 10, 2581-2592.
Organisms: Homo sapiens, Mus musculus
Protein: ADAM10 (O14672) [Homo sapiens]; Adam10 (O35598) [Mus musculus]
Substrates and products: CD84 + H2O -> ? (signaling lymphocyte activation molecule (SLAM) family receptor CD84; product: CD84 is cleaved from the surface of human platelets. ADAM10 is the principal sheddase responsible for CD84 cleavage) [Homo sapiens]; CD84 + H2O -> ? (signaling lymphocyte activation molecule (SLAM) family receptor CD84; product: CD84 is cleaved from the surface of murine platelets. ADAM10 is the principal sheddase responsible for CD84 cleavage) [Mus musculus]
Source tissue: blood platelet [Homo sapiens, Mus musculus]

Shitomi, Y.; Thogersen, I.; Ito, N.; Leitinger, B.; Enghild, J.; Itoh, Y. ADAM10 controls collagen signaling and cell migration on collagen by shedding the ectodomain of discoidin domain receptor 1 (DDR1) (2015), Mol. Biol. Cell, 26, 659-673.
Organisms: Homo sapiens
Protein: ADAM10 (O14672)
Substrates and products: discoidin domain receptor 1 + H2O -> ?
Function: physiological function (collagen binding induces ADAM10-dependent ectodomain shedding of discoidin domain receptor DDR1. DDR1 shedding is not a result of an activation of its signaling pathway, since DDR1 mutants defective in signaling are shed in an efficient manner. DDR1 and ADAM10 are in a complex on the cell surface, but shedding does not occur unless collagen binds to DDR1. ADAM10-dependent DDR1 shedding regulates the half-life of collagen-induced phosphorylation of the receptor)
Source tissue: A-431 cell; HEK-293 cell; MCF-7 cell

Chaimowitz, N.; Kang, D.; Dean, L.; Conrad, D. ADAM10 regulates transcription factor expression required for plasma cell function (2012), PLoS ONE, 7, e42694.
Organisms: Mus musculus
Protein: Adam10 (O35598)
Function: physiological function (upon deletion of ADAM10 in B cells, antibody responses are impaired despite normal germinal center formation in mice, implicating ADAM10 in post-germinal center and extrafollicular B cell terminal differentiation. Plasma cell numbers are normal in ADAM10 deletion mice when compared to controls. Plasma cells of the deletion strain exhibit decreased expression of transcription factors important for their function: Prdm1, Xbp1 and Irf4. Transcriptional repressor Bcl6 expression is increased in plasma cells isolated from ADAM10 deletion mice at both the mRNA and protein level)
Source tissue: B-cell

Raikwar, N.; Liu, K.; Thomas, C. N-terminal cleavage and release of the ectodomain of Flt1 is mediated via ADAM10 and ADAM 17 and regulated by VEGFR2 and the Flt1 intracellular domain (2014), PLoS ONE, 9, e112794.
Organisms: Homo sapiens
Protein: ADAM10 (O14672)
Substrates and products: cell surface VEGF receptor Flt + H2O -> ? (product: release of an N-terminal extracellular fragment which can antagonize the effects of vascular endothelial growth factor); cell surface VEGF receptor Flt + H2O -> ? (product: substrate can be cleaved to release an N-terminal extracellular fragment. Overexpression of ADAM10 and ADAM17, EC 3.4.24.86, increase cleavage while knockdown of ADAM10 and ADAM17 reduce N-terminal cleavage)
Function: physiological function (overexpression of ADAM10 and ADAM17 increase cleavage of cell surface VEGF receptor Flt while knockdown of ADAM10 and ADAM17 reduce N-terminal cleavage suggesting that these metalloproteases are responsible for Flt1 cleavage)
Source tissue: HEK-293 cell; HUVEC cell

Loreto, C.; Chiarenza, G.P.; Musumeci, G.; Castrogiovanni, P.; Imbesi, R.; Ruggeri, A.; Almeida, L.E.; Leonardi, R. ADAM10 localization in temporomandibular joint disk with internal derangement an ex vivo immunohistochemical study (2016), Acta Histochem., 118, 293-298 .
Organisms: Homo sapiens
Expression: up-regulated (enzyme levels are higher in sections from patients with anterior disk displacement with and without reduction compared to normal temporomandibular joint disks)
Source tissue: temporomandibular articular disk
Names used: ADAM10

von Hoven, G.; Rivas, A.J.; Neukirch, C.; Klein, S.; Hamm, C.; Qin, Q.; Meyenburg, M.; Fueser, S.; Saftig, P.; Hellmann, N.; Postina, R.; Husmann, M. Dissecting the role of ADAM10 as a mediator of Staphylococcus aureus alpha-toxin action (2016), Biochem. J., 473, 1929-1940 .
Organisms: Homo sapiens
Protein: ADAM10 (O14672)
Natural substrates and products: E-cadherin + H2O -> ? (efficient cleavage of the ADAM10 substrate epithelial cadherin (E-cadherin) requires supra-cytotoxic concentrations of alpha-toxin)
Inhibitors (-): GI254023X (selective inhibitor)
Function: physiological function (the enzyme critically contributes to alpha-toxin-dependent pathology of experimental Staphylococcus aureus infections in mice); physiological function (the enzyme promotes binding of alpha-toxin to human keratinocytes. The enzyme is required but insufficient to sensitize cells to alpha-toxin. The enzyme does not sensitize cells to Vibrio cholerae cytolysin)
Source tissue: HaCaT cell; keratinocyte
Names used: a disintegrin and metalloproteinase 10; ADAM10

Pabois, A.; Devalliere, J.; Quillard, T.; Coulon, F.; Gerard, N.; Laboisse, C.; Toquet, C.; Charreau, B. The disintegrin and metalloproteinase ADAM10 mediates a canonical Notch-dependent regulation of IL-6 through Dll4 in human endothelial cells (2015), Biochem. Pharmacol., 91, 510-521 .
Organisms: Homo sapiens
Protein: ADAM10 (O14672)
Inhibitors (-): GI254023X (specific inhibitor, i.e. (2R,3S)-3-(formyl-hydroxyamino)-2-(3-phenyl-1-propyl) butanoic acid [(1S)-2,2-dimethyl-1 methylcarbamoyl-1-propyl] amide)
Function: metabolism (the enzyme activates Notch signaling through Hes1 and Hey1); physiological function (the enzyme mediates a canonical Notch-dependent regulation of IL-6 through Dll4 in human endothelial cells. ADAM10/Dll4 signaling is a major signaling pathway in endothelial cells driving inflammatory events involved in inflammation and immune cell recruitment)
Source tissue: arteriole; CD31+ cell; endothelial cell; endothelium; JURKAT cell; the enzyme is not localized in cardiomyocytes; vascular endothelial cell
Subunits: x * 105000, SDS-PAGE
Names used: ADAM10

Dempsey, P.J. Role of ADAM10 in intestinal crypt homeostasis and tumorigenesis (2017), Biochim. Biophys. Acta Mol. Cell Res., 1864, 2228-2239 .
Organisms: Mus musculus
Natural substrates and products: E-cadherin + H2O -> ?; Notch S2 + H2O -> Notch extracellular truncation fragment + ? (the enzyme is responsible for proteolytic cleavage at the S2 cleavage site within the extracellular juxtamembrane region of the Notch C-terminal fragment, which leads to the removal of the Notch ectodomain and the generation of a membrane-anchored Notch C-terminal fragment, termed Notch extracellular truncation)
Function: malfunction (enzyme-deficient embryos die at E 9.5 due to developmental defects in somitogenesis, neurogenesis and vasculogenesis); physiological function (the enzyme is essential for intestinal development. Several signaling pathways that undergo ectodomain shedding by the enzyme (e.g. Notch, EGFR/ErbB, interleukin-6/sinterleukin-6R) help control intestinal injury/regenerative responses and may drive intestinal inflammation and colon cancer initiation and progression. The enzyme is associated with regulated intramembrane proteolysis activity)
Source tissue: endothelial cell; enteric neuron; epithelial cell; intestine; intestine (in the adult intestine, ADAM10 is abundantly expressed on the basolateral cell surface of all intestinal epithelial cells); lamina propria; leukocyte; pericryptal myofibroblast; smooth muscle cell
Names used: ADAM10

Vincent, B. Regulation of the alpha-secretase ADAM10 at transcriptional, translational and post-translational levels (2016), Brain Res. Bull., 126, 154-169 .
Organisms: Homo sapiens
Protein: ADAM10 (O14672)
Natural substrates and products: beta-amyloid precursor protein + H2O -> sAPP-alpha fragment + C-terminal fragment (cleavage at Lys683-Leu684)
Activators (+): 5-hydroxytryptamine receptor; acetyl-L-carnitine; ADAM15; ADAM9; bombesin receptor; cryptotanshinone; Deprenyl; donezipil; epigallocatechin-3-gallate; FLZ (synthetic analogue of natural squamosamide); formononentin; furin; G-protein-coupled purinergic receptor; gintonin; glucagon-like peptide-1 receptor; ion channel purinergic receptor; metallothionein III; nardilysin; pituitary adenylate cyclase-activating polypeptide receptor; synapse-associated protein 97; tetraspanin 12; tetraspanin 27; tetraspanin 28; tetraspanin 29
Inhibitors (-): GI254023X (specific inhibitor); nerve growth factor; Rapamycin; RECK; Sfrp; TIMP-1; TIMP-3
Ki: 0.0000001 mM for TIMP-1 (pH and temperature not specified in the publication); 0.0000009 mM for TIMP-3 (pH and temperature not specified in the publication); 0.000005 mM for GI254023X (pH and temperature not specified in the publication)
Function: physiological function (the enzyme is directly involved in the development of Alzheimer's disease, prion diseases, fragile X syndrome and possibly Huntington disease)
Source tissue: blood platelet; HEK-293 cell; hippocampus; SH-SY5Y cell
Variants: Q170H (the mutation in the pro-domain region of the ADAM10 gene reduce alpha-secretase activity of the enzyme); R181G (the mutation in the pro-domain region of the ADAM10 gene reduce alpha-secretase activity of the enzyme)
Names used: a disintegrin and metalloproteinase 10; AD10; ADAM10; CD156c; HsT18717; kuz; MADM